(5Z,8Z,11Z,14Z)-eicosatetraenoate + O2 = (5S)-hydroperoxy-(6E,8Z,11Z,14Z)-eicosatetraenoate
Rhea reaction RHEA:17485

Left side:
- (5Z,8Z,11Z,14Z)-eicosatetraenoate [arachidonate]: CHEBI:32395; formula C20H31O2, charge -1; SMILES CCCCC/C=C\C/C=C\C/C=C\C/C=C\CCCC(=O)[O-]
- O2 [dioxygen]: CHEBI:15379; formula O2, charge 0; SMILES O=O
Right side:
- (5S)-hydroperoxy-(6E,8Z,11Z,14Z)-eicosatetraenoate [5(S)-HPETE(1−)]: CHEBI:57450; formula C20H31O4, charge -1; SMILES CCCCC/C=C\C/C=C\C/C=C\C=C\[C@H](CCCC(=O)[O-])OO
Reaction SMILES (left to right): CCCCC/C=C\C/C=C\C/C=C\C/C=C\CCCC(=O)[O-].O=O>>CCCCC/C=C\C/C=C\C/C=C\C=C\[C@H](CCCC(=O)[O-])OO
Status: approved, chemically balanced.
Gene Ontology function: GO:0004051 arachidonate 5-lipoxygenase activity
Cross-references: MetaCyc ARACHIDONATE-5-LIPOXYGENASE-RXN; Reactome R-HSA-265296.3; KEGG R01595
Comment: RHEA:17485 part of RHEA:32307

Enzymes curated in Swiss-Prot (4 proteins, 4 organisms):
- Homo sapiens (Human): ALOX5, Polyunsaturated fatty acid 5-lipoxygenase (P09917; physiological direction left-to-right; experimental; PMID:19022417, PMID:22516296, PMID:23246375, PMID:24282679, PMID:24893149, PMID:8615788, PMID:8631361)
- Mus musculus (Mouse): Alox5, Polyunsaturated fatty acid 5-lipoxygenase (P48999; physiological direction left-to-right; experimental; PMID:23246375, PMID:31642348)
- Mesocricetus auratus (Golden hamster): ALOX5, Polyunsaturated fatty acid 5-lipoxygenase (P51399; physiological direction left-to-right; by similarity)
- Rattus norvegicus (Rat): Alox5, Polyunsaturated fatty acid 5-lipoxygenase (P12527; physiological direction left-to-right; by similarity)

Literature: PMID:24282679, PMID:31664810, PMID:8631361, PMID:8615788, PMID:3006030, PMID:24893149
